EC 3.4.22.40: bleomycin hydrolase (BRENDA) (part 2 of 2)
Reaction: Inactivates bleomycin B2 (a cytotoxic glycometallopeptide) by hydrolysis of a carboxyamide bond of beta-aminoalanine, but also shows general aminopeptidase activity. The specificity varies somewhat with source, but amino acid arylamides of Met, Leu and Ala are preferred

Protein in Saccharomyces cerevisiae: studied in [Niemer 1997, Zheng 1998a]; LAP3 (Q01532) [Zheng 1997, Zheng 1998b]; gene YCP1 or BLH1 [Joshua-Tor 2004]; several strains [Zimny 2006]; LAP3 (Q01532) (mutant yBH strains and wild-type, features of the catalytic site of bleomycin hydrolase analyzed by mutagenesis of catalytic site residues) [OFarrell 2007]
Reaction and mechanism in Saccharomyces cerevisiae: Inactivates bleomycin B2 (a cytotoxic glycometallopeptide) by hydrolysis of a carboxyamide bond of beta-aminoalanine, but also shows general aminopeptidase activity. The specificity varies somewhat with source, but amino acid arylamides of Met, Leu and Ala are preferred (acts as carboxypeptidase, aminopeptidase and peptide ligase) [Zheng 1998b]
Natural substrates and products in Saccharomyces cerevisiae: the enzyme expression is regulated by galactose and Gal4p,expression pattrern [Joshua-Tor 2004]; Z-Leu-Leu-Glu-NH-4-nitroanilide + H2O -> Z-Leu-Leu-Glu + 4-nitroaniline (no activity in vitro due to requirement of binding to DNA-recognition sites of ztranscriptional activator Gal4p) [Joshua-Tor 2004]; the enzyme exhibits protection against homocysteine toxicity, role and mechanisms of bleomycin hydrolase, overview [Zimny 2006]
Substrates and products in Saccharomyces cerevisiae: bleomycin + H2O -> deamido-bleomycin [Niemer 1997, Zheng 1998a, Zheng 1997, Zheng 1998b]; substrate specificity, overview [Zimny 2006]; L-Arg-7-amido-4-methylcoumarin + H2O -> L-Arg + 7-amino-4-methylcoumarin (protease activity of mutant variants determined using substrate concentrations ranging from 0 to 0.125 mM) [OFarrell 2007]
Activators (+) in Saccharomyces cerevisiae: Nucleic acids (RNA, single-stranded DNA or nicked DNA are bound) [Zheng 1998a]; galactose (transcripton regulator) [Zheng 1997]
Inhibitors (-) in Saccharomyces cerevisiae: Arg-Ala (86% inhibition of HLTase activity at 2 mM) [Zimny 2006]; Cd2+ (5% inhibition of HLTase activity 2 mM) [Zimny 2006]; Cu2+ (9% inhibition of HLTase activity 2 mM) [Zimny 2006]; E64 (99% inhibition of HLTase activity at 0.012 mM) [Zimny 2006]; H2O2 (41% inhibition of HLTase activity 2 mM) [Zimny 2006]; iodoacetamide (94% inhibition of HLTase activity 2 mM) [Zimny 2006]; Leu-Ala (50% inhibition of HLTase activity at 2 mM) [Zimny 2006]; Lys-Ala (77% inhibition of HLTase activity at 2 mM) [Zimny 2006]; Lys-Leu (26% inhibition of HLTase activity at 2 mM) [Zimny 2006]; Zn2+ (70% inhibition of HLTase activity at 2 mM) [Zimny 2006]
Specific activity in Saccharomyces cerevisiae: all analyzed mutants compromised in catalytic activity, replacement of the active-site asparagine with alanine, valine or leucine results in destabilization of the histidine side chain and the role of the asparagine residue in correctly positioning the histidine for catalysis, replacement of the histidine with alanine or leucine destabilizes asparagine position [OFarrell 2007]
Localisation in Saccharomyces cerevisiae: cytoplasmic membrane (in the presence of Ca2+) [Niemer 1997]; intracellular [Zimny 2006]
Variants in Saccharomyces cerevisiae: mutant pre3-2 is inactive with substrate Z-Leu-Leu-Glu-NH-4-nitroanilide, but can be complemented b ythe wild-type gene [Joshua-Tor 2004]; H369A (inactive mutant) [Zimny 2006]; H369A (structural and catalytic effects of mutations shown) [OFarrell 2007]; H369L (structural and catalytic effects of mutations shown) [OFarrell 2007]; N392A (structural and catalytic effects of mutations summarized) [OFarrell 2007]; N392L (structural and catalytic effects of mutations shown) [OFarrell 2007]; N392V (structural and catalytic effects of mutations shown) [OFarrell 2007]; Q67E (structural and catalytic effects of mutations indicated) [OFarrell 2007]
pH optimum in Saccharomyces cerevisiae: 7.5 [Joshua-Tor 2004]; 7.4 (assay at) [Zimny 2006]; 7.5 (assay at) [OFarrell 2007]
Temperature optimum in Saccharomyces cerevisiae: 25 °C (assay at) [Zimny 2006]; 30 °C (assay at) [OFarrell 2007]
Crystal structure in Saccharomyces cerevisiae: hanging-drop method, structure and catalytic site of yeast bleomycin hydrolase indicated, structural changes at the active site of mutant variants shown, data collection, refinements and structural alignments between wild-type and mutant variants indicated [OFarrell 2007]
Cloning in Saccharomyces cerevisiae: expression in Escherichia coli [Niemer 1997, Zheng 1998a, Zheng 1998b]; gene YCP1 or BLH1, DNA sequence determination [Joshua-Tor 2004]; expression of His-tagged enzyme in Escherichia coli strain BL21(DE3) [Zimny 2006]; expressed in Escherichia coli, mutant generation described [OFarrell 2007]
Purification in Saccharomyces cerevisiae: expressed in Escherichia coli [Niemer 1997, Zheng 1998a]; recombinant His-tagged enzyme from Escherichia coli strain BL21(DE3) by nickel affinity chromatography to homogeneity [Zimny 2006]; gel filtration [OFarrell 2007]
Names used in Saccharomyces cerevisiae: BH [Joshua-Tor 2004]; Gal6p [Joshua-Tor 2004]; the enzyme belongs to the C1B peptidase family [Joshua-Tor 2004]; yeast cysteine protease [Joshua-Tor 2004]; Hcy-thiolactonase (the bleomycin hydrolase is identical with the homocysteine thiolactonase, overview) [Zimny 2006]; homocysteine thiolactonase (the bleomycin hydrolase is identical with the homocysteine thiolactonase, overview) [Zimny 2006]; HTLase (the bleomycin hydrolase is identical with the homocysteine thiolactonase, overview) [Zimny 2006]; yBLH [Zimny 2006]; BH protein [OFarrell 2007]

Protein in Mus musculus: studied in [Schwartz 1999, Sebti 1989a, Borowczyk 2012, Suszynska-Zajczyk 2014]; Blmh (Q8R016) (bleomycin hydrolase-deficient cells from mice) [Towne 2007]; Blmh (Q8R016) (studies on BLMH knockout mice, B6.129Blmhtm1Geh/J null animals) [Montoya 2007]; Blmh (Q8R016) [van der Linden 2015]
Natural substrates and products in Mus musculus: role in generating MHC class I-presented peptides suggested [Towne 2007]; L-homocysteine-thiolactone + H2O -> L-homocysteine [Borowczyk 2012]; bleomycin hydrolase does not hydrolyze D-Hcy-thiolactone [Borowczyk 2012]; homocysteine-thiolactone + H2O -> ? [Suszynska-Zajczyk 2014]
Substrates and products in Mus musculus: bleomycin + H2O -> deamido-bleomycin [Schwartz 1999]; bleomycin + H2O -> deamido-bleomycin (bleomycin A2) [Sebti 1989a]; role of bleomycin hydrolase in antigen presentation and in generation of CD8 T cell response analyzed in bleomycin hydrolase-deficient mice [Towne 2007]; immunohistochemical analysis and behavioral phenotyping of mice with a targeted deletion of the neutral cysteine protease described [Montoya 2007]; Lys(2-Cl-benzyloxycarbonyl)-ACC + H2O -> ? [van der Linden 2015]
Inhibitors (-) in Mus musculus: (2-chlorophenyl)methyl [(5S)-5-amino-6-oxo-7-(2,3,5,6-tetrafluorophenoxy)heptyl]carbamate [van der Linden 2015]; (2-chlorophenyl)methyl [(5S,6E)-5-amino-7-(benzenesulfonyl)hept-6-en-1-yl]carbamate [van der Linden 2015]; (2-chlorophenyl)methyl [(5S,6E)-5-amino-7-(methanesulfonyl)hept-6-en-1-yl]carbamate [van der Linden 2015]; (2R,3E)-1-(benzylsulfanyl)-4-(methanesulfonyl)but-3-en-2-amine [van der Linden 2015]; (2R,3E)-4-(benzenesulfonyl)-1-(benzylsulfanyl)but-3-en-2-amine [van der Linden 2015]; (3S)-3-amino-7-([[(2-chlorophenyl)methoxy]carbonyl]amino)-2-oxoheptyl 2,6-dimethylbenzoate [van der Linden 2015]
IC50 in Mus musculus: 0.0000054 mM for (3S)-3-amino-7-([[(2-chlorophenyl)methoxy]carbonyl]amino)-2-oxoheptyl 2,6-dimethylbenzoate (37°C, pH 7.11) [van der Linden 2015]; 0.0000077 mM for (2-chlorophenyl)methyl [(5S)-5-amino-6-oxo-7-(2,3,5,6-tetrafluorophenoxy)heptyl]carbamate (37°C, pH 7.12) [van der Linden 2015]; 0.000378 mM for (2-chlorophenyl)methyl [(5S,6E)-5-amino-7-(methanesulfonyl)hept-6-en-1-yl]carbamate (37°C, pH 7.7) [van der Linden 2015]; 0.00056 mM for (2-chlorophenyl)methyl [(5S,6E)-5-amino-7-(benzenesulfonyl)hept-6-en-1-yl]carbamate (37°C, pH 7.8) [van der Linden 2015]; 0.0025 mM for (2R,3E)-4-(benzenesulfonyl)-1-(benzylsulfanyl)but-3-en-2-amine (37°C, pH 7.6) [van der Linden 2015]; 0.0039 mM for (2R,3E)-1-(benzylsulfanyl)-4-(methanesulfonyl)but-3-en-2-amine (37°C, pH 7.5) [van der Linden 2015]
Specific activity in Mus musculus: bleomycin hydrolase-deficient mice unimpaired in epitope presentation from N-extended precursors or whole antigens, expression of normal levels of MHC class I molecules observed, in vivo CD8 T cell responses to eight epitopes from three different viruses unaffected, redundancy with other aminopeptidases in predicted role on antigen presentation determined [Towne 2007]; role of bleomycin protease in the brain analyzed, behavioral phenotype of knockout mice studied using multiple behavioral paradigms, physiological non-redundant function for bleomycin hydrolase in the CNS suggested [Montoya 2007]
Function in Mus musculus: malfunction (bleomycin hydrolase knockout mice excrete up to 10fold more L-homocysteine-thiolactone than normal animals) [Borowczyk 2012]; physiological function (bleomycin hydrolase protects against L-homocysteine-thiolactone toxicity in brain and kidney) [Borowczyk 2012]; malfunction (proteins involved in lipid homeostasis (ApoE), energy metabolism (Atp5h), oxidative stress response (Sod1), nitric oxide generation (Ddah1), and metabolic detoxification (Glo1, Sult1c1) were differentially expressed in livers of bleomycin hydrolase-null mice. Proteins involved in lipoprotein metabolism (ApoA1), antigen processing (Psme1), energy metabolism (Gamt), catechol metabolism (Comt) show differential expression in bleomycin hydrolase-deficient mice only in animals fed with a hyperhomocysteinemic diet) [Suszynska-Zajczyk 2014]
Source tissue in Mus musculus: embryonic fibroblast cell line (MEFs, bleomycin hydrolase-deficient cells from mice) [Towne 2007]; central nervous system (histological examination, increase in GFAP-positively stained astroglia observed in the brains of aged null mice compared with wild-type controls) [Montoya 2007]; fibroblast [van der Linden 2015]
Names used in Mus musculus: BH protein [Towne 2007]; BLMH protein [Montoya 2007]; Blmh [Borowczyk 2012, Suszynska-Zajczyk 2014, van der Linden 2015]

Protein in Aspergillus niger: apsC (Q8J219) [Basten 2003]
Substrates and products in Aspergillus niger: L-tyrosine-p-nitroanilide + H2O -> L-tyrosine + 4-nitroaniline (72% of activity with phenylalanine-betanitroanilide) [Basten 2003]; phenylalanine-betanaphthylamide + H2O -> beta-naphthylamin + phenylalanine (best substrate) [Basten 2003]; phenylalanine-p-nitroanilide + H2O -> p-nitroaniline + phenylalanine (activity comparable to phenylalanine-betanitroanilide) [Basten 2003]
Specific activity in Aspergillus niger: 189 µmol/min/mg (pH 5.2, 30°C) [Basten 2003]
Localisation in Aspergillus niger: extracellular [Basten 2003]; intracellular [Basten 2003]
Subunits in Aspergillus niger: x * 72000, SDS-PAGE and deduced from gene sequence [Basten 2003]
Molecular weight in Aspergillus niger: 72000 Da (x * 72000, SDS-PAGE and deduced from gene sequence) [Basten 2003]
pH optimum in Aspergillus niger: 5 [Basten 2003]
pH range in Aspergillus niger: 5-8 (stable for 90 min) [Basten 2003]
Thermal stability in Aspergillus niger: 50 °C (1 h, pH 7.0, stable) [Basten 2003]; 60 °C (1 h, pH 7.0, 5% residual activity) [Basten 2003]
Names used in Aspergillus niger: ApsC [Basten 2003]

Protein in Streptomyces verticillus: studied in [Joshua-Tor 2004]
Metals and ions in Streptomyces verticillus: glycometalloenzyme [Joshua-Tor 2004]
Inhibitors (-) in Streptomyces verticillus: 4-hydroxymeruribenzoate [Joshua-Tor 2004]; E64 [Joshua-Tor 2004]; iodoacetate [Joshua-Tor 2004]; no inhibition by leupeptin [Joshua-Tor 2004]; NEM [Joshua-Tor 2004]
Post-translational modification in Streptomyces verticillus: glycoprotein (glycometalloenzyme) [Joshua-Tor 2004]
Subunits in Streptomyces verticillus: hexamer (homohexamer, three-dimensional structure) [Joshua-Tor 2004]
Molecular weight in Streptomyces verticillus: 300000 Da (about) [Joshua-Tor 2004]
pH optimum in Streptomyces verticillus: 6.5-7 [Joshua-Tor 2004]
Names used in Streptomyces verticillus: BH [Joshua-Tor 2004]

Protein in Gallus gallus: studied in [Sebti 1989a, Adachi 1997]
Reaction and mechanism in Gallus gallus: Inactivates bleomycin B2 (a cytotoxic glycometallopeptide) by hydrolysis of a carboxyamide bond of beta-aminoalanine, but also shows general aminopeptidase activity. The specificity varies somewhat with source, but amino acid arylamides of Met, Leu and Ala are preferred (endopeptidase and aminopeptidase activity) [Adachi 1997]
Substrates and products in Gallus gallus: bleomycin + H2O -> deamido-bleomycin (bleomycin A2) [Sebti 1989a]
Localisation in Gallus gallus: intracellular [Adachi 1997]
Source tissue in Gallus gallus: muscle [Adachi 1997]
Subunits in Gallus gallus: octamer (8 * 52000, SDS-PAGE) [Adachi 1997]
Molecular weight in Gallus gallus: 52000 Da (8 * 52000, SDS-PAGE) [Adachi 1997]; 400000 Da (gel filtration) [Adachi 1997]
Cloning in Gallus gallus: expression in COS7 cells [Adachi 1997]

Protein in Bos taurus: studied in [Lazo 1984]
Substrates and products in Bos taurus: bleomycin + H2O -> deamido-bleomycin (bleomycin A2) [Lazo 1984]; bleomycin A2 + H2O -> ? [Lazo 1984]
KM in Bos taurus: 0.7 mM for bleomycin A2 [Lazo 1984]
Source tissue in Bos taurus: lung [Lazo 1984]

Protein in Cricetulus griseus: chinese hamster [Akiyama 1981]
Substrates and products in Cricetulus griseus: bleomycin + H2O -> deamido-bleomycin [Akiyama 1981]
Specific activity in Cricetulus griseus: 1.09 µmol/min/mg [Akiyama 1981]
Source tissue in Cricetulus griseus: ovary [Akiyama 1981]

Protein in Lithobates catesbeianus: bullfrog [Sebti 1989a]
Substrates and products in Lithobates catesbeianus: bleomycin + H2O -> deamido-bleomycin (bleomycin A2) [Sebti 1989a]

Protein in Papio hamadryas: baboon [Sebti 1989a]
Substrates and products in Papio hamadryas: bleomycin + H2O -> deamido-bleomycin (bleomycin A2) [Sebti 1989a]

References:
[Niemer 1997] Niemer, I.; Mueller, G.; Strobel, G.; Bandlow, W. Bleomycin hydrolase (Blh1p), a multi-sited thiol protease in search of a distinct physiological role (1997), Curr. Genet., 32, 41-51.
[Schwartz 1999] Schwartz, D.R.; Homanics, G.E.; Hoyt, D.G.; Klein, D.G.; Klein, E.; Abernethy, J.; Lazo, J.S. The neutral cysteine protease bleomycin hydrolase is essential for epidermal integrity and bleomycin resistance (1999), Proc. Natl. Acad. Sci. USA, 96, 4680-4685.
[Zheng 1998a] Zheng, W.; Johnston, S.A. The nucleic acid binding activity of bleomycin hydrolase is involved in bleomycin detoxification (1998), Mol. Cell. Biol., 18, 3580-3585.
[Sebti 1989a] Sebti, S.M.; Mignano, J.E.; Jani, J.P.; Srimatkandada, S.; Lazo, J.S. Bleomycin hydrolase: molecular cloning, sequencing, and biochemical studies reveal membership in the cysteine proteinase family (1989), Biochemistry, 28, 6544-6548.
[Adachi 1997] Adachi, H.; Tsujimoto, M.; Fukasawa, M.; Sato, Y.; Arai, H.; Inoue, K.; Nishimura, T. cDNA cloning and expression of chicken aminopeptidase H, possessing endopeptidase as well as aminopeptidase activity (1997), Eur. J. Biochem., 245, 283-288.
[Zheng 1997] Zheng, W.; Xu, H.E.; Johnston, S.A. The cysteine-peptidase bleomycin hydrolase is a member of the galactose regulon in yeast (1997), J. Biol. Chem., 272, 30350-30355.
[Zheng 1998b] Zheng, W.; Johnston, S.A.; Joshua-Tor, L. The unusual active site of Gal6/bleomycin hydrolase can act as a carboxypeptidase, aminopeptidase, and peptide ligase (1998), Cell, 93, 103-109.
[Akiyama 1981] Akiyama, S.I.; Ikezaki, K.; Kuramochi, H.; Takahashi, K.; Kuwano, M. Bleomycin-resistant cells contain increased bleomycin-hydrolase activities (1981), Biochem. Biophys. Res. Commun., 101, 55-60.
[Lazo 1984] Lazo, J.S.; Merrill, W.W.; Pham, E.T.; Lynch, T.J.; McCallister, J.D.; Ingbar, D.H. Bleomycin hydrolase activity in pulmonary cells (1984), J. Pharmacol. Exp. Ther., 231, 583-588.
[Basten 2003] Basten, D.E.J.W.; Dekker, P.J.T.; Schaap, P.J. Aminopeptidase C of Aspergillus niger is a novel phenylalanine aminopeptidase (2003), Appl. Environ. Microbiol., 1246-1250, 69.
[Joshua-Tor 2004] Joshua-Tor, L.; Johnston, S.A. Bleomycin hydrolase (2004), Handbook of Proteolytic Enzymes (Barrett, A. J. , Rawlings, N. D. , Woessner, J. F. , eds. )Academic Press, 2, 1197-1201.
[Zimny 2006] Zimny, J.; Sikora, M.; Guranowski, A.; Jakubowski, H. Protective mechanisms against homocysteine toxicity: the role of bleomycin hydrolase (2006), J. Biol. Chem., 281, 22485-22492.
[OFarrell 2007] OFarrell, P.A.; Joshua-Tor, L. Mutagenesis and crystallographic studies of the catalytic residues of the papain family protease bleomycin hydrolase: new insights into active-site structure (2007), Biochem. J., 401, 421-428.
[Towne 2007] Towne, C.F.; York, I.A.; Watkin, L.B.; Lazo, J.S.; Rock, K.L. Analysis of the role of bleomycin hydrolase in antigen presentation and the generation of CD8 T cell responses (2007), J. Immunol., 178, 6923-6930.
[Montoya 2007] Montoya, S.E.; Thiels, E.; Card, J.P.; Lazo, J.S. Astrogliosis and behavioral changes in mice lacking the neutral cysteine protease bleomycin hydrolase (2007), Neuroscience, 146, 890-900.
[Borowczyk 2012] Borowczyk, K.; Tisonczyk, J.; Jakubowski, H. Metabolism and neurotoxicity of homocysteine thiolactone in mice: protective role of bleomycin hydrolase (2012), Amino Acids, 43, 1339-1348.
[Suszynska-Zajczyk 2014] Suszynska-Zajczyk, J.; Wroblewski, J.; Utyro, O.; Luczak, M.; Marczak, L.; Jakubowski, H. Bleomycin hydrolase and hyperhomocysteinemia modulate the expression of mouse proteins involved in liver homeostasis (2014), Amino Acids, 46, 1471-1480.
[van der Linden 2015] van der Linden, W.A.; Segal, E.; Child, M.A.; Byzia, A.; Drag, M.; Bogyo, M. Design and synthesis of activity-based probes and inhibitors for bleomycin hydrolase (2015), Chem. Biol., 22, 995-1001 .